Pathway figure: Plant Metabolic Gene Clusters: Evolution, Organization, and Their Applications in Synthetic Biology
Paper: Plant Metabolic Gene Clusters: Evolution, Organization, and Their Applications in Synthetic Biology. Revuru Bharadwaj, et al. Front Plant Sci. 2021;12:697318. PMC8418127, F5

Caption: Representative pathway showing the biosynthetic events of benzylisoquinoline alkaloids (BIAs) in Papaver somniferum. Genes responsible for (S)-reticuline biosynthesis from L-tyrosine are loosely clustered in the poppy genome. (S)-reticuline is converted to noscapine by a set of enzymes; berberine bridge enzyme (BBE), P. somniferum methyltransferase 1 (PSMT1), Tetrahydroprotoberberine N-methyltransferase (TNMT), P. somniferum acyltransferase 1 (PSAT1), PSMT2&3, P. somniferum carboxylesterase 3 (PSCXE3), and P. somniferum shortchain dehydrogenase 1 (PSSDR1). BBE and TNMT genes are not present in the noscapine gene cluster due to their additional function in sanguinarine biosynthesis. Thebaine-producing genes are clustered and occur adjacent to the noscapine gene cluster. Thebaine biosynthesis is initiated from (R)-reticuline. (S)-reticuline is converted to (R)-reticuline by (S)- to (R)-reticuline (STORR) enzyme. The formation of thebaine occurs through the activity of salutaridine synthase (SALSYN), salutaridine reductase (SALR), salutaridinol-7-O-acetyl transferase (SALAT), and thebaine synthase (THS). Genes involved in morphine biosynthesis are not clustered. Thebaine is converted to codeine by two subsequent steps catalyzed by thebaine 6-O-demethylase (T6ODM), and codeinone reductase (COR). Finally, codeine is converted to morphine by Codeine3-O-demethylase (CODM). Genes of plant metabolic gene cluster encoding enzymatic reactions are indicated in red arrows. Dotted arrows represent a multi-step pathway.
